# CPSF6-NUDT21 complex

Organism: Mammalia
Source: CORUM
Cell line: COS cells
Purification: coimmunoprecipitation
Reference: PMID 17172643

Eukaryotic mRNA precursors (pre-mRNAs) undergo a number of processing steps before they are exported to the cytoplasm. The binding of CF Im to the pre-mRNA is thought to be one of the earliest steps in the assembly of the cleavage and polyadenylation machinery and facilitates the recruitment of other processing factors.

Subunits (2):
- CPSF6: Cleavage and polyadenylation specific factor 6
- NUDT21: Nudix hydrolase 21

Synonyms: Mammalian cleavage factor I (CF Im)
Functions: RNA 3'-end processing; mRNA 3'-end processing; RNA binding; nucleus
